MNXR107648: 2-methylpropanoyl-CoA:(acceptor) 2,3-oxidoreductase

Reaction: Reduced acceptor + 2-methylpropenoyl-CoA = 2-methylpropanoyl-CoA + Acceptor
Not balanced or not checked.
Compounds:
- Reduced acceptor (MNXM1102419; keggC:C00030)
- 2-methylpropenoyl-CoA (MNXM1104781; chebi:62500), C25H36N7O17P3S, charge -4, SMILES C=C(C)C(=O)SCCNC(=O)CCNC(=O)[C@H](O)C(C)(C)COP(=O)([O-])OP(=O)([O-])OC[C@H]1O[C@@H](N2C=NC3=C2N=CN=C3N)[C@H](O)[C@@H]1OP(=O)([O-])[O-]
- 2-methylpropanoyl-CoA (MNXM1104531; chebi:57338), C25H38N7O17P3S, charge -4, SMILES CC(C)C(=O)SCCNC(=O)CCNC(=O)[C@H](O)C(C)(C)COP(=O)([O-])OP(=O)([O-])OC[C@H]1O[C@@H](N2C=NC3=C2N=CN=C3N)[C@H](O)[C@@H]1OP(=O)([O-])[O-]
- Acceptor (MNXM8975; keggC:C00028)
EC numbers: 1.3.8.1 (short-chain acyl-CoA dehydrogenase); 1.3.8.5 (short-chain 2-methylacyl-CoA dehydrogenase); 1.3.8.7 (medium-chain acyl-CoA dehydrogenase); 1.3.99.-

The same reaction in each source database:
- KEGG R02661 (2-methylpropanoyl-CoA:(acceptor) 2,3-oxidoreductase): 2-Methylpropanoyl-CoA + Acceptor <=> 2-Methylprop-2-enoyl-CoA + Reduced acceptor
